One subsystem of Bordbar2011_TissueSpecific-Myocyte_MetablicNetwork (BioModels MODEL1111070002), a genome-scale metabolic model of Homo sapiens: 12 reactions and 6 genes.

1. dihydrofolate reductase, EC 1.5.1.3
   7,8-Dihydrofolate + H+ + Nicotinamide adenine dinucleotide phosphate - reduced <=> Nicotinamide adenine dinucleotide phosphate + 5,6,7,8-Tetrahydrofolate  (cytoplasm)
   Genes: NM_000791.3

2. formate-tetrahydrofolate ligase
   ATP + Formate + 5,6,7,8-Tetrahydrofolate <=> 10-Formyltetrahydrofolate + ADP + Phosphate  (cytoplasm)

3. formyltetrahydrofolate dehydrogenase
   10-Formyltetrahydrofolate + H2O + Nicotinamide adenine dinucleotide phosphate => CO2 + H+ + Nicotinamide adenine dinucleotide phosphate - reduced + 5,6,7,8-Tetrahydrofolate  (cytoplasm)
   Genes: NM_012190.2

4. Formaldehyde activation (spontaneous)
   Formaldehyde + 5,6,7,8-Tetrahydrofolate => H2O + 5,10-Methylenetetrahydrofolate  (cytoplasm)

5. methylenetetrahydrofolate reductase (NADPH2)
   5-Methyltetrahydrofolate + Nicotinamide adenine dinucleotide phosphate <=> 2 H+ + 5,10-Methylenetetrahydrofolate + Nicotinamide adenine dinucleotide phosphate - reduced  (cytoplasm)
   Genes: NM_005957.3

6. methylenetetrahydrofolate dehydrogenase (NADP), EC 1.5.1.5
   5,10-Methylenetetrahydrofolate + Nicotinamide adenine dinucleotide phosphate <=> 5,10-Methenyltetrahydrofolate + Nicotinamide adenine dinucleotide phosphate - reduced  (cytoplasm)

7. formimidoyltetrahydrofolate cyclodeaminase
   5-Formiminotetrahydrofolate + 2 H+ <=> 5,10-Methenyltetrahydrofolate + Ammonium  (cytoplasm)

8. methenyltetrahydrofolate cyclohydrolase, EC 1.5.1.15, 3.5.4.9
   H2O + 5,10-Methenyltetrahydrofolate <=> 10-Formyltetrahydrofolate + H+  (cytoplasm)

9. formate-tetrahydrofolate ligase, mitochondrial
   ATP + Formate + 5,6,7,8-Tetrahydrofolate <=> 10-Formyltetrahydrofolate + ADP + Phosphate  (mitochondrion)
   Genes: NM_005956.2 or NM_015440.3

10. methenyltetrahydrofolate cyclohydrolase, mitochondrial, EC 1.5.1.15, 3.5.4.9
   H2O + 5,10-Methenyltetrahydrofolate <=> 10-Formyltetrahydrofolate + H+  (mitochondrion)
   Genes: NM_006636.3 or NM_015440.3 or NM_005956.2

11. methylenetetrahydrofolate dehydrogenase (NAD), mitochondrial, EC 1.5.1.15
   5,10-Methylenetetrahydrofolate + Nicotinamide adenine dinucleotide <=> 5,10-Methenyltetrahydrofolate + Nicotinamide adenine dinucleotide - reduced  (mitochondrion)
   Genes: NM_006636.3

12. methylenetetrahydrofolate dehydrogenase (NADP), mitochondrial, EC 1.5.1.5
   5,10-Methylenetetrahydrofolate + Nicotinamide adenine dinucleotide phosphate <=> 5,10-Methenyltetrahydrofolate + Nicotinamide adenine dinucleotide phosphate - reduced  (mitochondrion)
   Genes: NM_015440.3 or NM_005956.2

Genes: NM_000791.3, NM_012190.2, NM_005956.2, NM_015440.3, NM_005957.3, NM_006636.3

Subsystem: Folate Metabolism